Relations of Homo sapiens MIR135B in Comparative Toxicogenomics Database, through Pathway Commons
Gene-to-gene relations here were derived automatically, often by joining two papers through a shared chemical. They need not mean that one gene acts on the other.

MIR135B changes the state of CASP3 [PMID 28484287]; IL1B [PMID 28484287]; TNF [PMID 28484287].
MIR135B is affected by 17beta-estradiol [PMID 22950660]; 5-aza-2'-deoxycytidine [PMID 27570640]; N-methyl-4-phenylpyridinium [PMID 28484287]; benzo[a]pyrene [PMID 27901495]; chromium(6+) [PMID 35101437]; doxorubicin [PMID 27570640]; etoposide [PMID 27570640]; nitroprusside [PMID 28484287]; progesterone [PMID 22950660]; sodium arsenite [PMID 24431212]; topotecan [PMID 27570640]; trichostatin A [PMID 27570640].